Caption: Model for Mtb growth arrest on propionate at acidic pH and mechanisms of suppression by mutations in phoPR or pyrazinamide treatment. Propionate-dependent acid growth arrest is a PhoPR-regulated response driven by the diversion of carbon away from central metabolism and into the synthesis of lipids. At acidic pH, propionyl-CoA is used as a substrate to synthesize methyl-branched lipids, either through the polyketide synthases Pks2, Pks3, and Pks4 or through the methyl-malonyl pathway. Additionally, the enzyme MutAB, a vitamin B12-dependent enzyme, catalyzes the reversible interconversion between malonyl-CoA and succinyl-CoA, contributing to the synthesis of branched lipids. In either case, low pH triggers remodeling of central metabolism toward complex lipid synthesis to alter the mycomembrane structure as a pH-dependent adaptation, consuming the CoA pools and slowing or arresting growth in the process. This pH-dependent adaptation is lost in the ΔphoPR mutant or under indirect PhoPR chemical inhibition using ethoxzolamide. Instead, the propionate is metabolized into pyruvate by the methylcitrate cycle, a permissive carbon source, increasing CoA pools and permitting fast growth. Additionally, at acidic pH, the ΔphoPR mutant upregulates triacylglycerol synthesis using Tgs1. Chemical inhibition of tgs1 expression using MSU-39446 prevents diversion of CoA pools into TAG synthesis and away from central metabolism, increasing CoA pools, metabolism, and growth in both the WT and ΔphoPR mutant. PZA treatment causes enhanced growth in the WT, which may be driven by inhibiting lipid synthesis via depletion of CoA pools
Paper: Mycobacterium tuberculosis growth arrest on propionate at acidic pH is suppressed by mutations in phoPR and pyrazinamide treatment. Heather M. Murdoch, et al. mBio. 2026 Jan;17(1). PMC12802220, F8
Pathway figure: Mtb growth arrest on propionate at acidic pH and mechanisms of suppression by mutations in phoPR or pyrazinamide treatment
